MNXR168991: reaction in the MetaNetX namespace

Reaction: H(+) (MNXM1) + eicosanoate (MNXM2976) + glycerol (MNXM89612) = 1-eicosanoylglycerol (MNXM62052) + H2O (WATER)
Mass and charge balanced.
Compounds:
- H(+) (MNXM1; mnx:PROTON), H, charge 1, SMILES [H+]
- eicosanoate (MNXM2976; chebi:32360), C20H39O2, charge -1, SMILES CCCCCCCCCCCCCCCCCCCC(=O)[O-]
- glycerol (MNXM89612; chebi:17754), C3H8O3, charge 0, SMILES OCC(O)CO
- 1-eicosanoylglycerol (MNXM62052; chebi:142495), C23H46O4, charge 0, SMILES CCCCCCCCCCCCCCCCCCCC(=O)OCC(O)CO
- H2O (WATER; mnx:WATER), H2O, charge 0, SMILES [H]O[H]

The same reaction in each source database:
- Rhea 47072: 1-eicosanoylglycerol + H2O = eicosanoate + glycerol + H(+)
